Pathway figure: Effect of CO on cell death pathways
Paper: Carbon monoxide in lung cell physiology and disease. Stefan W. Ryter, et al. Am J Physiol Cell Physiol. 2018 Feb 1;314(2):C211-C227. PMC5866434, F3
Automatic matches of the figure's words to Homo sapiens gene names (unchecked): MAP2K3, CASP4, CASP5, MAPK13, MAPK12, NFKB1, NFKB2, CASP7, REL, MAPK14, BCL2L1, MAPK3, MAPK8, MAPK11, MAPK9, MAPK10, CASP6, CASP8, CASP9, CASP10, FAS, CASP12, CASP14, RELA, CASP2, CASP3, RELB, CASP1, MAPK1, FASLG

Caption: Effect of CO on cell death pathways. CO can modulate apoptotic signaling and prosurvival pathways leading to cytoprotection. CO-dependent antiapoptotic effects have been related to the upregulation of the MKK3/p38 MAPK pathway, resulting in modulation of the expression and activation of apoptotic effector molecules. CO may target mitochondria, leading to modulation of mtROS flux and downstream adaptive signaling. Furthermore, the stimulation of phosphoinositide 3-kinase (PI3K)/Akt and NF-κB-dependent prosurvival pathways has been associated with the protective effects of CO.
